N-palmitoylserine phosphoric acid
organism not stated, Comparative Toxicogenomics Database, MeSH C101516

N-palmitoylserine phosphoric acid results in increased activity of protein:
- SIRT6 (PMID 31822559)
